Operon: gltA
Species: Escherichia coli K-12 MG1655
Database: RegulonDB 14.5
Location: 753185-754468, reverse strand
Promoter sequences: the transcription start is the capital letter

Genes in order:
1. gltA (b0720): citrate synthase

Transcription units:
- gltA, from promoter gltAp1 (sigma70), start -299 from gltA, sequence aatcattcaacaaagttgttacaaacattaccaggaaaagcatataatgcgtaaaagttaTgaagtcggtatttcacctaa; activated by IHF, CRP-cyclic-AMP; repressed by ArcA-phosphorylated; ends at a mapped terminator. Strong evidence, PMID 3309132, 9720032, 15520470, 34475859, 21272324, 32385082, 3889909, 23274360.
- gltA, from promoter gltAp2, start -202 from gltA, sequence agtgtggaagtattgaccaattcattcgggacagttattagtggtagacaagtttaataaTtcggattgctaagtacttga; ends at a mapped terminator. Strong evidence, PMID 3309132, 9720032, 34475859, 23274360, 32385082.
